A drug

[Properties]
- Formula: C22H28ClFO4
- Exact mass: 410.1660
- Mol weight: 410.90

[Efficacy]
- Anti-inflammatory, Glucocorticoid receptor agonist

[Targets]
- NR3C1 (GR)

[Pathways of the targets]
- Neuroactive ligand-receptor interaction (hsa04080)

[Class]
- Anti-inflammatory
- DG01955  Corticosteroid
- DG02068  Glucocorticoid

The drug described above: Clobetasol (INN)
KEGG drug D07715
Also called: Clobecort Amex (TN)

[Classification]
- Anatomical Therapeutic Chemical (ATC) classification > D DERMATOLOGICALS > D07 CORTICOSTEROIDS, DERMATOLOGICAL PREPARATIONS > D07A CORTICOSTEROIDS, PLAIN > D07AD Corticosteroids, very potent (group IV) > D07AD01 Clobetasol
- Drug groups > Anti-inflammatory > DG01955  Corticosteroid > DG02068  Glucocorticoid > DG00422  Clobetasol
- Target-based classification of drugs > Nuclear receptors > Estrogen like receptors > 3-Ketosteroid receptor > NR3C1 (GR)

[Comment]
- ATC code: D07AD01
- Chemical structure group: DG00422
- Product (DG00422): D01272<JP/US>

[Cross-references]
- CAS: 25122-41-2
- PubChem: 51092011
- LigandBox: D07715
- NIKKAJI: J19.393C
